4-[1-Ethyl-2-(4-methylphenyl)butyl]phenol
KEGG compound C15217
Also called: 3-(p-Phenyl)-4-(p-tolyl)hexane

Properties
  Formula: C19H24O
  Exact mass: 268.1827
  Mol weight: 268.39

Cross-references
  PubChem: 17396214
  ChEBI: 79729
  NIKKAJI: J2.790.808J
